Organism: Homo sapiens
Source: OmniPath curated transcription factor targets

Targets, with the resources that list them (2):
- MUC1 (mucin 1, cell surface associated): CollecTRI, TRRUST; PMID 17717071
- VDR (vitamin D receptor): CollecTRI, TRRUST; PMID 22564762

Transcription factor: PIAS4 (protein inhibitor of activated STAT 4)
